FabR regulon
Vibrio shilonii AK1, RegPrecise 3

Biological process: Fatty acid biosynthesis
Effector: Unsaturated acyl-ACP; Unsaturated acyl-CoA
Regulator family: TetR
Regulator locus tag: VSAK1_13266
Regulog: FabR - Vibrionales
Regulator type: Transcription factor
Regulation mode: repressor
Size: 4 genes in 4 operons
Method: comparative genomics reconstruction; positions are relative to the first gene's start codon

Regulated operons:
Operon COG2030
  Site: AGAATACGCGTGTTCGCT at -95 (score 4.7)
  COG2030 (VSAK1_14645): Putative acyl dehydratase, COG2030
Operon fadL
  Site: TGTATACAGGTGTAAGCT at -182 (score 5.3)
  fadL (VSAK1_03224): Long-chain fatty acid transport protein
Operon OLE1
  Sites: GACTTACACGTGTACGCT at -60 (score 5.7); AGCGAACAGTTGTAAGCT at -34 (score 5.6)
  OLE1 (VSAK1_01312): Fatty acid desaturase (EC 1.14.19.1)
Operon hyIII
  Site: AGCTAACGCATGTTAGCT at -64 (score 4.6)
  hyIII (VSAK1_24425): COG1272: Predicted membrane protein hemolysin III homolog
